Reaction: quinolin-2-ol (MNXM1442) + a reduced two electron carrier (MNXM36) = quinoline (MNXM4096) + Acceptor (MNXM8975) + H2O (WATER)
Not balanced or not checked.
Compounds:
- quinolin-2-ol (MNXM1442; chebi:16365), C9H7NO, charge 0, SMILES OC1=CC=C2C=CC=CC2=N1
- a reduced two electron carrier (MNXM36; metacycM:Donor-H2), H4*, charge 0, SMILES [H][*]([H])([H])[H]
- quinoline (MNXM4096; chebi:17362), C9H7N, charge 0, SMILES C1=CC2=C(C=C1)N=CC=C2
- Acceptor (MNXM8975; keggC:C00028)
- H2O (WATER; mnx:WATER), H2O, charge 0, SMILES [H]O[H]

The same reaction in each source database:
- MetaCyc: quinoline + an oxidized electron carrier + H2O => 2-quinolone + a reduced two electron carrier
- ModelSEED: H2O + Quinoline + Acceptor = 2-Quinolone + Donor-H2

Names: quinoline 2-oxidoreductase
EC numbers: 1.3.99.17 (quinoline 2-oxidoreductase)
Source identifiers: MetaCyc 1.3.99.17-RXN, ModelSEED rxn46995
MetaNetX MNXR114975
